Organism: Bos taurus
Type: enzyme
General function: Involved in bile acid:sodium symporter activity

Associated metabolites:
Sodium

Protein: Solute carrier family 10 (Sodium/bile acid cotransporter family), member 1 (gene SLC10A1, UniProt Q2KJ85, BMDBP02263)